Reaction: C141 Medium chain length Polyhydroxyalkanoate cis 5 [side 1] = C141 Medium chain length Polyhydroxyalkanoate cis 5 [side 2]
Mass and charge balanced. Transport between compartments.
Compounds:
- C141 Medium chain length Polyhydroxyalkanoate cis 5 (MNXM1092042; biggM:C141d5PHA)

The same reaction in each source database:
- BiGG: C141 Medium chain length Polyhydroxyalkanoate  cis 5 [model boundary] = C141 Medium chain length Polyhydroxyalkanoate  cis 5 [cytosol]

Names: C141d5PHA demand

Source identifiers: BiGG DM_C141d5PHA_c
MetaNetX MNXR155872
